Relations of Homo sapiens P2RY2 in Comparative Toxicogenomics Database, through Pathway Commons
Gene-to-gene relations here were derived automatically, often by joining two papers through a shared chemical. They need not mean that one gene acts on the other.

P2RY2 changes the state of ALG2 [PMID 18997320]; ALOX5 [PMID 7577949]; ALPP [PMID 16815919]; ANXA5 [PMID 11578147, 16076491]; AOC1 [PMID 12072962]; BID [PMID 19284563]; CALM1 [PMID 15381065, 15628869]; CAPN1 [PMID 31398423]; CASR; CDK5R1 [PMID 18242949]; CP [PMID 17242517]; F8 [PMID 11513607]; GABBR1 [PMID 15627515]; GABBR2 [PMID 15627515]; GAST [PMID 9277405]; IL1B [PMID 21320518]; IL2 [PMID 21320518]; ITGB1BP2 [PMID 23184943]; ITIH1 [PMID 16768462]; ITIH2 [PMID 16768462]; MARCO [PMID 18836211]; MGP [PMID 18369157]; MMP2 [PMID 22314268]; MMP9 [PMID 22314268]; OCLN [PMID 11054866].
P2RY2 changes the state of PCDH19 [PMID 18469813]; PRL [PMID 6197504]; PRLR [PMID 6197504]; PTK2 [PMID 10640419, 11054866, 29803841]; RYR1 [PMID 15381065, 15628869]; S100A13 [PMID 16766622]; S100A2 [PMID 17239974]; S100A8 [PMID 17050004]; S100A9 [PMID 17050004]; SOD1; SUGT1 [PMID 23184943]; TJP1 [PMID 11054866]; TNFAIP6 [PMID 16768462]; TNNC1 [PMID 18212018]; UMOD [PMID 35263610]; WNT5A [PMID 24658506].
P2RY2 controls production of Ca ++.
P2RY2 has its expression controlled by PIK3CA [PMID 20453058].
P2RY2 is affected by 17beta-estradiol [PMID 31614463]; ATP [PMID 11527950]; N(alpha)-methyl-L-tryptophan [PMID 31054353]; N-(3-oxododecanoyl)homoserine lactone [PMID 10496880]; N-butyryl-L-homoserine lactone [PMID 10496880]; UTP; aldehyde [PMID 25014914]; all-trans-retinoic acid [PMID 12875902]; benzo[a]pyrene [PMID 22228805, 23735875, 26238291, 27901495]; bisphenol A [PMID 31601247]; butanal [PMID 26079696]; calcitriol [PMID 12875902, 16002434]; cisplatin [PMID 27392435, 27594783]; cobalt dichloride [PMID 23052192, 24386269]; copper(II) sulfate [PMID 19549813]; cyclophosphamide [PMID 17403535]; dioxygen [PMID 26516004]; endocannabinoid [PMID 30102254]; fulvestrant [PMID 31601247]; ibuprofen [PMID 10496880]; nickel atom [PMID 24768652, 25583101]; ozone [PMID 35430440]; pentanal [PMID 26079696]; propanal [PMID 26079696]; quercetin [PMID 15309432].
P2RY2 is affected by silicon dioxide [PMID 25351596, 25895662]; sodium arsenite [PMID 21357385, 23204110, 29301061, 34032870]; sulforaphane [PMID 31838189]; triclosan [PMID 30510588]; urethane [PMID 28818685]; valproic acid [PMID 23179753, 25979313]; vanadyl sulfate [PMID 16330358].